# WNT1 mutation
KEGG variant 7471v1, Homo sapiens
Type: Loss of function
Gene: WNT1  proto-oncogene Wnt-1 precursor

## Variations
* mutations; OmimVar: 164820

## Networks
* WNT signaling (nt06505)

## Diseases
* Osteogenesis imperfecta (H00506)
* Osteoporosis (H01593)

## References
* Martinez-Gil N et al. Wnt Pathway Extracellular Components and Their Essential Roles in Bone Homeostasis. Genes (Basel) 13:138 (2022) doi:10.3390/genes13010138
* Huybrechts Y et al. WNT Signaling and Bone: Lessons From Skeletal Dysplasias and Disorders. Front Endocrinol (Lausanne) 11:165 (2020) doi:10.3389/fendo.2020.00165
* Etich J et al. Signaling pathways affected by mutations causing osteogenesis imperfecta. Cell Signal 76:109789 (2020) doi:10.1016/j.cellsig.2020.109789
* Besio R et al. Bone biology: insights from osteogenesis imperfecta and related rare fragility syndromes. FEBS J 286:3033-3056 (2019) doi:10.1111/febs.14963
